Organism: Coxiella burnetii (strain CbuK_Q154) (Coxiella burnetii (strain Q154))

Sub-pathway: menaquinol from 1,4-dihydroxy-2-naphthoate
Step 2 of 2: Ubiquinone/menaquinone biosynthesis C-methyltransferase UbiE, gene ubiE (CbuK_2068), UniProt B6J676, EC 2.1.1.163, 2.1.1.201
  a 2-demethylmenaquinol + S-adenosyl-L-methionine = a menaquinol + S-adenosyl-L-homocysteine + H(+) [RHEA:42640]
  a 2-methoxy-6-(all-trans-polyprenyl)benzene-1,4-diol + S-adenosyl-L-methionine = a 5-methoxy-2-methyl-3-(all-trans-polyprenyl)benzene-1,4-diol + S-adenosyl-L-homocysteine + H(+) [RHEA:28286]
  Evidence for the pathway: by sequence model

Pathway: menaquinone biosynthesis (quinol/quinone metabolism) in Coxiella burnetii (strain CbuK_Q154) (Coxiella burnetii (strain Q154)).
